Text mining of the figure suggests these Homo sapiens genes: EZH2, MTOR, MAFB

Caption: EZH2 is a RANKL inducible positive regulator of OCL differentiation required for silencing of MafB expression by both adding H3K27me3 as well as increasing C/EBPβ-LIP at the MafB gene promoter. Therefore, blocking EZH2 methyltransferase activity with GSK126 de-represses MafB both by decreased epigenetic silencing and by lack of proper RANKL-activation of the PI3K-pAKT-pmTOR signaling pathway. This results in increased C/EBPβ-LAP isoform levels with its enhanced binding/activation of the MafB gene. Since blockade of EZH2 methyltransferase activity in mature OCL results in condensed cytoskeletal architecture, impaired F-actin ring formation and reduced OCL resorption, we hypothesize that by modulating actin dynamics, EZH2 modulates cytoskeletal rearrangements in mature OCL.
Paper: EZH2 supports osteoclast differentiation and bone resorption via epigenetic and cytoplasmic targets. Juraj Adamik, et al. J Bone Miner Res. ;35(1):181-195. PMC7402427, Figure 8
Pathway figure: Summary for nuclear and cytoplasmic roles for EZH2 during osteoclastogenesis
